Candidate Homo sapiens genes, from OCR of the figure and alias matching: PLG, PLAU, PRAP1, CTSA, CTSB, CTSC, CTSD, CTSE, CTSF, CTSG, CTSH, CTSK, CTSL, CTSO, CTSS, CTSV, CTSW, CTSZ, PLAUR, FASLG, FAS, FASN, EEF1B2P2, BHLHE22, FADD, PTK2, MAP2K7, MAP2K1, MAP2K2, MTOR, EPHB2, MAPK1, MAPK3, MAPK11, MAPK12, MAPK13, MAPK14, MAPK8, MAPK9, MAPK10, PTEN, EIF2AK3, AKT1, AKT2, AKT3, BAD, CASP1, CASP2, CASP4, CASP5, CASP6, CASP8, CASP9, CASP10, CASP12, CASP14, CASP3, CASP7

Caption: Schematic representation showing the plausible signaling events from uPAR integrin complex.
Paper: Downregulation of uPAR and uPA activates caspase mediated apoptosis, inhibits the PI3k/AKT pathway. Christopher S Gondi, et al. Int J Oncol. ;31(1):19-27. PMC1905845, SF1
Pathway figure: Schematic representation showing the plausible signaling events from uPAR integrin complex
